Candidate Homo sapiens genes, from OCR of the figure and alias matching: MCL1, STAM, GFAP, MTOR

Caption: KEGG pathway map of the JAK-STAT signaling pathway obtained from the KEGG website. KEGG, Kyoto Encyclopedia of Genes and Genomes; JAK, Janus kinase; STAT, signal transducer and activator of transcription.
Paper: Prognostic value of key genes of the JAK-STAT signaling pathway in patients with cutaneous melanoma. Fuqiang Pan, et al. Oncol Lett. 2020 Mar;19(3):1928-1946. PMC7039088, F1
Pathway figure: KEGG pathway map of the JAK-STAT signaling pathway obtained from the KEGG website
